OMD (Homo sapiens): relations recorded in Comparative Toxicogenomics Database
This database curates links between chemicals and genes. Its gene-to-gene pairs are inferred by rule, often only because both genes are linked to the same chemical, so the cited papers may not show a direct effect.

OMD has its expression controlled by INS [PMID 28628672].
OMD is affected by 17beta-estradiol [PMID 19484750, 25878060]; 3-isobutyl-1-methyl-7H-xanthine [PMID 28628672]; CGP 52608 [PMID 28238834]; berberine [PMID 26478571]; bis(2-ethylhexyl) phthalate [PMID 31163220]; bisphenol A [PMID 28628672]; cadmium atom [PMID 35301059]; dexamethasone [PMID 28628672]; doxorubicin [PMID 29803840]; indometacin [PMID 28628672]; nickel atom [PMID 25583101]; progesterone [PMID 20726854, 20864642, 21795739]; triadimefon [PMID 26705709].
OMD is in a complex with RORA.